Organism: Legionella pneumophila subsp. pneumophila (strain Philadelphia 1 / ATCC 33152 / DSM 7513)

Sub-pathway: UDP from UMP (UMPK route)
Step 1 of 1: Uridylate kinase, gene pyrH (lpg1712), UniProt Q5ZUT0, EC 2.7.4.22
  UMP + ATP = UDP + ADP [RHEA:24400]
  Regulation: Inhibited by UTP.
  Location: Cytoplasm
  Function: Catalyzes the reversible phosphorylation of UMP to UDP.
  Evidence for the pathway: by sequence model

Sub-pathway: CTP from UDP
Step 2 of 2: CTP synthase, gene pyrG (lpg1181), UniProt Q5ZWA4, EC 6.3.4.2
  UTP + L-glutamine + ATP + H2O = CTP + L-glutamate + ADP + phosphate + 2 H(+) [RHEA:26426]
  L-glutamine + H2O = L-glutamate + NH4(+) [RHEA:15889]
  UTP + NH4(+) + ATP = CTP + ADP + phosphate + 2 H(+) [RHEA:16597]
  Regulation: Allosterically activated by GTP, when glutamine is the substrate; GTP has no effect on the reaction when ammonia is the substrate. The allosteric effector GTP functions by stabilizing the protein conformation that binds the tetrahedral intermediate(s) formed during glutamine hydrolysis. Inhibited by the product CTP, via allosteric rather than competitive inhibition.
  Evidence for the pathway: by sequence model

Pathway: CTP biosynthesis via de novo pathway (pyrimidine metabolism) in Legionella pneumophila subsp. pneumophila (strain Philadelphia 1 / ATCC 33152 / DSM 7513).
